7-cyano-7-deazaguanine biosynthesis in Wolinella succinogenes (strain ATCC 29543 / DSM 1740 / CCUG 13145 / JCM 31913 / LMG 7466 / NCTC 11488 / FDC 602W) (Vibrio succinogenes)

Class: Purine metabolism

Member: 7-cyano-7-deazaguanine synthase, gene queC (WS1657), UniProt Q7M8H4, EC 6.3.4.20
  7-carboxy-7-carbaguanine + NH4(+) + 2 ATP => 7-cyano-7-carbaguanine + 2 AMP + 2 diphosphate + 2 H(+) [RHEA:27982]
  7-carboxy-7-carbaguanine + ATP + H(+) => 7-carboxyadenylyl-7-carbaguanine + diphosphate [RHEA:85175]
  7-carboxyadenylyl-7-carbaguanine + NH4(+) => 7-amido-7-carbaguanine + AMP + 2 H(+) [RHEA:85179]
  7-amido-7-carbaguanine + ATP => 7-iminomethyladenylyl-7-carbaguanine + diphosphate [RHEA:85183]
  7-iminomethyladenylyl-7-carbaguanine => 7-cyano-7-carbaguanine + AMP + H(+) [RHEA:85187]
  Cofactors: Zn(2+)
  Evidence for the pathway: by sequence model
